A KEGG reference pathway (all organisms)

Interactions and regulation:
  MHC1 activates TRAV/TRBV.
  CD80/CD86 activates CD28.
  TNFSF6 activates TNFRSF6.
  MHC2 activates TRAV/TRBV.
  TNFSF5 activates TNFRSF5.
  IGH binds MHC1/MHC2.

Orthologs on the map:
  granzyme B (GZMB, K01353) [EC 3.4.21.79]: human GZMB
  tumor necrosis factor superfamily, member 2 (TNF, TNFA, K03156): human TNF
  tumor necrosis factor receptor superfamily member 5 (TNFRSF5, CD40, K03160): human CD40
  tumor necrosis factor ligand superfamily member 5 (TNFSF5, CD40L, K03161): human CD40LG
  tumor necrosis factor ligand superfamily member 6 (TNFSF6, FASL, K04389): human FASLG
  tumor necrosis factor receptor superfamily member 6 (TNFRSF6, FAS, K04390): human FAS
  interferon gamma (IFNG, K04687): human IFNG
  interleukin 12A (IL12A, K05406): human IL12A
  CD80 antigen (CD80, K05412): human CD80
  CD86 antigen (CD86, K05413): human CD86
  interleukin 12B (IL12B, K05425): human IL12B
  interleukin 5 (IL5, K05428): human IL5
  interleukin 2 (IL2, K05429): human IL2
  interleukin 4 (IL4, K05430): human IL4
  interleukin 10 (IL10, CSIF, K05443): human IL10
  CD28 antigen (CD28, K06470): human CD28
  MHC class I antigen (MHC1, K06751): human HLA-A, HLA-B, HLA-C, HLA-E, HLA-F, HLA-G
  MHC class II antigen (MHC2, K06752): human 100507709, 100507714, 100509457, 101060835, HLA-DMA, HLA-DMB, HLA-DOA, HLA-DOB, HLA-DPA1, HLA-DPB1, HLA-DQA1, HLA-DQA2, HLA-DQB1, HLA-DQB2, HLA-DRA, HLA-DRB1, HLA-DRB3, HLA-DRB4, HLA-DRB5
  immunoglobulin heavy chain (IGH, K06856): human IGH
  perforin 1 (PRF1, K07818): human PRF1
  T cell receptor alpha chain V region (TRAV, K10784)
  T-cell receptor beta chain V region (TRBV, K10785)

Compounds:
  Nitric oxide (C00533)

The pathway described above: Allograft rejection
KEGG reference pathway map05330
Class: Human Diseases > Immune disease

Allograft rejection is the consequence of the recipient's alloimmune response to nonself antigens expressed by donor tissues. After transplantation of organ allografts, there are two pathways of antigen presentation. In the direct pathway, recipient T cells react to intact allogeneic MHC molecules expressed on the surface of donor cells. This pathway would activate host CD4 or CD8 T cells. In contrast, donor MHC molecules (and all other proteins) shed from the graft can be taken up by host APCs and presented to recipient T cells in the context of self-MHC molecules - the indirect pathway. Such presentation activates predominantly CD4 T cells. A direct cytotoxic T-cell attack on graft cells can be made only by T cells that recognize the graft MHC molecules directly. Nontheless, T cells with indirect allospecificity can contribute to graft rejection by activating macrophages, which cause tissue injury and fibrosis, and are also likely to be important in the development of an alloantibody response to graft.

Diseases:
  Allograft rejection (H00083)

Related pathways:
  Apoptosis (map04210)
  Cell adhesion molecule (CAM) interaction (map04514)
  Complement and coagulation cascades (map04610)
  Antigen processing and presentation (map04612)
  T cell receptor signaling pathway (map04660)
  B cell receptor signaling pathway (map04662)

References:
  Arakelov A and Lakkis FG. The alloimmune response and effector mechanisms of allograft rejection. Semin Nephrol 20:95-102 (2000)
  Le Moine A et al. Multiple pathways to allograft rejection. Transplantation 73:1373-81 (2002) doi:10.1097/00007890-200205150-00001
  Trivedi HL. Immunobiology of rejection and adaptation. Transplant Proc 39:647-52 (2007) doi:10.1016/j.transproceed.2007.01.047
  Pietra BA. Transplantation immunology 2003: simplified approach. Pediatr Clin North Am 50:1233-59 (2003) doi:10.1016/S0031-3955(03)00119-6
  Oka T and Yoshimura N. Immunosuppression in organ transplantation. Jpn J Pharmacol 71:89-100 (1996) PMID:8835634
  Sayegh MH. Why do we reject a graft? Role of indirect allorecognition in graft rejection. Kidney Int 56:1967-79 (1999) doi:10.1046/j.1523-1755.1999.00751.x
  Benichou G. Direct and indirect antigen recognition: the pathways to allograft immune rejection. Front Biosci 4:D476-80 (1999) doi:10.2741/benichou
  Turvey SE and Wood KJ. Immunobiology of solid organ transplantation. Int Surg 84:279-90 (1999)
  Janeway CA et al. Immunobiology 6th edition Garland Science Publishing (2005)
  Game DS and Lechler RI. Pathways of allorecognition: implications for transplantation tolerance. Transpl Immunol 10:101-8 (2002) doi:10.1016/S0966-3274(02)00055-2
  Lechler RI et al. The complementary roles of deletion and regulation in transplantation tolerance. Nat Rev Immunol 3:147-58 (2003) doi:10.1038/nri1002
  PubMed ids linked to this entry: 10331992, 10571983, 10667806, 10746853, 12023610, 12216939, 12563298, 14710779, 17445565, 8835634
